Organism: Corynebacterium kroppenstedtii (strain DSM 44385 / JCM 11950 / CIP 105744 / CCUG 35717)

Member: Glucose-1-phosphate adenylyltransferase, gene glgC (ckrop_0641), UniProt C4LHU9, EC 2.7.7.27
  alpha-D-glucose 1-phosphate + ATP + H(+) = ADP-alpha-D-glucose + diphosphate [RHEA:12120]
  Function: Involved in the biosynthesis of ADP-glucose, a building block required for the elongation reactions to produce glycogen. Catalyzes the reaction between ATP and alpha-D-glucose 1-phosphate (G1P) to produce pyrophosphate and ADP-Glc.
  Evidence for the pathway: by sequence model

Pathway: glycogen biosynthesis (glycan biosynthesis) in Corynebacterium kroppenstedtii (strain DSM 44385 / JCM 11950 / CIP 105744 / CCUG 35717).
